# P38 Signaling
Organism: Homo sapiens
SIGNOR pathway: SIGNOR-P38View

This representation depicts some of the pathways leading to p38/MAPK14 activation during inflammation or upon TGF-beta stimulation. P38 is activated also in other circumstances such as DNA damage, heat shock, osmotic stress or myogenesis.

Causal relations, from stimulus to outcome:
PPM1D (Protein phosphatase 1D) down-regulates TP53 by dephosphorylation at Ser15 (PSVEPPLsQETFSDL).
  Evidence (PMID 15870257; Homo sapiens): PPM1D also dephosphorylates p53 at phospho-Ser 15. PPM1D dephosphorylations are correlated with reduced cellular intra-S and G2/M checkpoint activity in response to DNA damage induced by ultraviolet and ionizing radiation. Thus, a primary function of PPM1D may be to reverse the p53 and Chk1-induced DNA damage and cell cycle checkpoint responses and return the cell to a homeostatic state following completion of DNA repair.

PPM1D down-regulates the activity of MAPK14 by dephosphorylation.
  Evidence (PMID 19713933; Homo sapiens): In addition, wip1 can dephosphorylate atm, as well as other components of the dna damage checkpoint, such as p38.
  Evidence (PMID 11101524; Homo sapiens): Wip1 selectively inactivates p38 by specific dephosphorylation of its conserved threonine residue

PPM1D down-regulates the activity of TP53 by dephosphorylation at Ser15 (PSVEPPLsQETFSDL).
  Evidence (PMID 15870257; Homo sapiens): PPM1D binds Chk1 and dephosphorylates the ATR-targeted phospho-Ser 345, leading to decreased Chk1 kinase activity. PPM1D also dephosphorylates p53 at phospho-Ser 15. PPM1D dephosphorylations are correlated with reduced cellular intra-S and G2/M checkpoint activity in response to DNA damage induced by ultraviolet and ionizing radiation. Thus, a primary function of PPM1D may be to reverse the p53 and Chk1-induced DNA damage and cell cycle checkpoint responses and return the cell to a homeostatic state following completion of DNA repair.

PPM1D destabilizes TP53 by dephosphorylation at Ser15 (PSVEPPLsQETFSDL).
  Evidence (PMID 18265945; Homo sapiens): Dephosphorylation of p53 at serine 15 by Wip1 also contributes to p53 degradation, as does dephosphorylation of Mdm2, which stabilizes Mdm2, an E3 ubiquitin ligase specific for p53 [ xref ].

TGFB1 (Transforming growth factor beta-1 proprotein) up-regulates the activity of TGFB1 by binding.
  Evidence (PMID 16885528; Homo sapiens): The active form of TGF-beta is a dimer stabilized by hydrophobic interactions and usually further strengthened by an intersubunit disulfide bridge.

TGFB1 up-regulates TGFBR1 by binding.
  Evidence (PMID 26194464; Homo sapiens): TGF-b ligands bind to TGF-b type II receptor (TbRII), which transphosphorylates and activates TGF-b type I receptor (TbRI).

TGFB1 up-regulates the activity of TGFBR1 by binding.
  Evidence (PMID 22326956; Homo sapiens): TGF-beta signaling mediates a wide range of biological activities in development and disease. TGF-beta ligands signal through heterodimeric type I and type II receptors (TGF-beta receptor type I [TbetaRI, also known as ALK5 and TGFBR1] and TbetaRII) that are members of the serine/threonine kinase family.
  Evidence (PMID 22703233; Homo sapiens): TGFbeta signals are transmitted via a cell surface receptor complex consisting of the TGFbeta type I receptor (TbetaRI) and TGFbeta type II receptor (TbetaRII). To initiate signal transduction, TGFbeta binds to TbetaRII, which in turn recruits TbetaRI, leading to the formation of a tetrameric receptor complex.
  Evidence (PMID 22326956; Homo sapiens): In Tgfbr2fl/fl control MEPM cells, radioactive TGF-β2 ligands (12.5 kDa) bind to TβRI (53 kDa), TβRII (70 kDa), and TβRIII (100–200 kDa, highly glycosylated molecule) and form the ligand-receptor complexes of TβRI::TGF-β2 (65.5 kDa), TβRII::TGF-β2 (82.5 kDa), and TβRIII::TGF-β2 (112.5–212.5 kDa)

PPM1A (Protein phosphatase 1A) down-regulates the activity of MAPK14 by dephosphorylation.
  Evidence (PMID 9707433; Homo sapiens): Moreover, when expressed in mammalian cells, pp2ca inhibited the activation of the p38 and jnk cascades induced by environmental stresses. Both in vivo and in vitro observations indicated that pp2ca dephosphorylated and inactivated mapkks (mkk6 and sek1) and a mapk (p38) in the stress-responsive mapk cascades. Furthermore, a direct interaction of pp2ca and p38 was demonstrated by a co-immunoprecipitation assay

PTCRA (Pre T-cell antigen receptor alpha) up-regulates the activity of ZAP70 by binding.
  Evidence (PMID 1717999; Homo sapiens, T-lymphocyte): Stimulation of the T-cell antigen receptor (TCR) leads to tyrosine phosphorylation of a number of cellular proteins, including phospholipase C (PLC) gamma 1 and the TCR zeta chain. We describe here a 70-kDa tyrosine phosphoprotein (ZAP-70) that associates with zeta within 15 sec following TCR stimulation. The phosphorylation of ZAP-70 and its association with zeta is independent of the other TCR chains

PTCRA up-regulates the activity of LCK by binding.
  Evidence (PMID 20626350; Homo sapiens): However, non-canonical mechanisms of p38alfa activation have been also described. One is apparently specific to antigen receptor stimulated t-lymphocytes. This involves phosphorylation of p38alfa on tyr323 by the tcr-proximal tyrosine kinase zap70 and p56lck.

DNA_damage (stimulus) up-regulates the quantity of TP53 (indirect).
  Evidence (PMID 19879762; Homo sapiens): In the case of DNA-damage, phosphorylation of both p53 and Mdm2 by the checkpoint kinases ATM, ATR, Chk1 and Chk2 contributes to the dissociation of the Mdm2-p53 complex, leading to enhanced cellular p53 levels that primarily accumulate in the nucleus.

DNA_damage (stimulus) up-regulates TAOK2 (indirect).
  Evidence (PMID 17396146; Homo sapiens): These findings indicate that TAO kinases are regulators of p38-mediated responses to DNA damage and are intermediates in the activation of p38 by ATM.

DNA_damage (stimulus) up-regulates TAOK1 (indirect).
  Evidence (PMID 17396146; Homo sapiens): These findings indicate that TAO kinases are regulators of p38-mediated responses to DNA damage and are intermediates in the activation of p38 by ATM.

ROS (stimulus) up-regulates MAP3K5 (indirect).
  Evidence (PMID 11266364; Homo sapiens): TNF- but not Fas-induced apoptosis requires ROS-dependent activation of ASK1_JNK/p38 pathways. Thus, ASK1 is selectively required for TNF- and oxidative stress-induced sustained activations of JNK/p38 and apoptosis.

UV stress (stimulus) up-regulates MAP3K4 (indirect).
  Evidence (PMID 9305639; Homo sapiens): Overexpression of a dominant-negative MTK1 mutant [MTK1(K/R)] strongly inhibited the activation of the p38 pathway by environmental stresses (osmotic shock, UV and anisomycin)[]These results indicate that MTK1 is a major mediator of environmental stresses that activate the p38 MAPK pathway

LCK (Tyrosine-protein kinase Lck) up-regulates the activity of ZAP70 by phosphorylation at Tyr319 (TSVYESPySDPEELK), Tyr493 (LGADDSYyTARSAGK), Tyr492 (ALGADDSyYTARSAG), Tyr474 (VLLVNRHyAKISDFG).
  Evidence (PMID 10202147; in vitro; done): In this report, we identify Tyr319 as a functionally important phosphorylation site in the ZAP-70 interdomain B region. Phosphorylation of Tyr319 promoted the association of ZAP-70 with the SH2 domains of two key signaling molecules, Lck and PLC-gamma1. These studies suggest that Tyr319 phosphorylation is required for the assembly of a ZAP-70-containing signaling complex that leads to the activation of the PLC-gamma1- and Ras-dependent signaling cascades in antigen-stimulated T cells.
  Evidence (PMID 8756661; in vitro): these data suggest that phosphorylation of ZAP-70 is initiated by a heterologous trans-phosphorylation of ZAP-70 by Lck on Tyr- 493.
  Evidence (PMID 7961936; Homo sapiens, JURKAT cell): We show that ZAP-70 has a primary autophosphorylation site at Tyr-292, with a secondary site at Tyr-126. We also show additional phosphorylation at Tyr-69, Tyr-178, Tyr-492, and Tyr-493 upon the addition of the protein tyrosine kinase, p56lck.
  Evidence (PMID 7642520; Homo sapiens, T-lymphocyte): When expressed in COS cells, Y493F-mutated ZAP-70 demonstrated normal basal kinase activity, but, unlike wild type ZAP-70, could not be activated by tyrosine phosphorylation induced by incubation with pervanadate or by co-expression of constitutively activated Lck
  Evidence (PMID 10037717; Mus musculus, T-lymphocyte): the protein tyrosine kinase (PTK) ZAP-70 is rapidly phosphorylated on several tyrosine residues, presumably by two mechanisms: an autophosphorylation and a trans-phosphorylation by the Src-family PTK Lck. we demonstrate that phosphorylation of Tyr319 is required for the positive regulation of ZAP-70 function
  Evidence (PMID 9685404; Homo sapiens, JURKAT cell): We show that ZAP-70 has a primary autophosphorylation site at Tyr-292, with a secondary site at Tyr-126. We also show additional phosphorylation at Tyr-69, Tyr-178, Tyr-492, and Tyr-493 upon the addition of the protein tyrosine kinase, p56lck

LCK acts, with unknown effect, on ZAP70 by phosphorylation at Tyr69 (ERQLNGTyAIAGGKA), Tyr178 (EEAERKLySGAQTDG).
  Evidence (PMID 7961936; Homo sapiens, JURKAT cell): We show that ZAP-70 has a primary autophosphorylation site at Tyr-292, with a secondary site at Tyr-126. We also show additional phosphorylation at Tyr-69, Tyr-178, Tyr-492, and Tyr-493 upon the addition of the protein tyrosine kinase, p56lck.

LCK up-regulates the activity of ZAP70 by binding; target modified by phosphorylation:Tyr319.
  Evidence (PMID 10318843; Homo sapiens): Phosphopeptide encompassing the motif harboring tyr319, ysdp, interacted with lcksh2;tyr319-mediated binding of the sh2 domain of lck is crucial for zap-70 activation and consequently for the propagation of the signaling cascade leading to t-cell activation
  Evidence (PMID 8798643; Homo sapiens): Phosphopeptide encompassing the motif harboring tyr319, ysdp, interacted with lcksh2;tyr319-mediated binding of the sh2 domain of lck is crucial for zap-70 activation and consequently for the propagation of the signaling cascade leading to t-cell activation

LCK up-regulates the activity of MAPK14 by phosphorylation at Tyr323 (DEPVADPyDQSFESR).
  Evidence (PMID 15735648; Mus musculus, T-lymphocyte): Lck, Fyn, and Zap70 activate p38 even in the absence of Tyr182 phosphorylation.p38 is a substrate for Fyn, Lck and Zap70.Thus, T cell Src family kinases and Zap70 activate p38 by phosphorylating Tyr323.

LCK up-regulates the activity of LCK by phosphorylation at Tyr394 (RLIEDNEyTAREGAK).
  Evidence (PMID 2250907; Homo sapiens): They also demonstrate that replacement of the major site of autophosphorylation of p56lck (tyrosine 394) by a phenylalanine residue abolishes the ability to activate p56lck by CD4 cross-linking, implying that this residue is critical for the positive regulation of the Lck tyrosine kinase activity by CD4.

TGFBR1 (TGF-beta receptor type-1) up-regulates the activity of TRAF6 by binding.
  Evidence (PMID 18758450; Homo sapiens, HEK-293T cell): Here we report that the ubiquitin ligase (e3) traf6 interacts with a consensus motif present in tbetari. The tbetari-traf6 interaction is required for tgf-beta-induced autoubiquitylation of traf6 and subsequent activation of the tak1-p38/jnk pathway, which leads to apoptosis.
  Evidence (PMID 18922473; Homo sapiens, HEK-293 cell): We report here that TRAF6 is specifically required for the Smad-independent activation of JNK and p38 and its carboxyl TRAF homology domain physically interacts with TGF-² receptors

ZAP70 (Tyrosine-protein kinase ZAP-70) up-regulates the activity of ZAP70 by phosphorylation at Tyr319 (TSVYESPySDPEELK), Tyr126 (RDAMVRDyVRQTWKL), Tyr493 (LGADDSYyTARSAGK), Tyr492 (ALGADDSyYTARSAG), Tyr315 (MPMDTSVyESPYSDP), Tyr292 (DTLNSDGyTPEPARI).
  Evidence (PMID 10037717; Homo sapiens, JURKAT cell): We show here that Tyr315 and Tyr319 in the interdomain B of ZAP-70 are autophosphorylated in vitro and become phosphorylated in vivo upon TCR triggering. Moreover, by mutational analysis, we demonstrate that phosphorylation of Tyr319 is required for the positive regulation of ZAP-70 function.
  Evidence (PMID 7961936; Homo sapiens, JURKAT cell): We show that ZAP-70 has a primary autophosphorylation site at Tyr-292, with a secondary site at Tyr-126. We also show additional phosphorylation at Tyr-69, Tyr-178, Tyr-492, and Tyr-493 upon the addition of the protein tyrosine kinase, p56lck. By comparative two-dimensional phosphopeptide mapping, we show that ZAP-70 isolated from Jurkat T cells also autophosphorylates at Tyr-292 and Tyr-126
  Evidence (PMID 16049944; Homo sapiens): Zap-70 is modified by auto-phosphorylation of various tyrosine residues and is activated by specific phosphorylation of the tyrosine residue y-493
  Evidence (PMID 8756661; Homo sapiens): The data further support a model in which ZAP-70 is first phosphorylated by Lck at Tyr-493 to upregulate the catalytic activity of ZAP-70. This in turn per- mits additional phosphorylation of ZAP-70 mediated, in part, by autophosphorylation at sites including Tyr-292 and -492
  Evidence (PMID 11828374; Homo sapiens, JURKAT cell): We show here that Tyr315 and Tyr319 in the interdomain B of ZAP-70 are autophosphorylated in vitro and become phosphorylated in vivo upon TCR triggering. Moreover, by mutational analysis, we demonstrate that phosphorylation of Tyr319 is required for the positive regulation of ZAP-70 function.

ZAP70 up-regulates the activity of MAPK14 by phosphorylation at Tyr323 (DEPVADPyDQSFESR).
  Evidence (PMID 15735648; Mus musculus, T-lymphocyte): Lck, Fyn, and Zap70 activate p38 even in the absence of Tyr182 phosphorylation.p38 is a substrate for Fyn, Lck and Zap70.Thus, T cell Src family kinases and Zap70 activate p38 by phosphorylating Tyr323.
  Evidence (PMID 15735648; Homo sapiens, T-lymphocyte): Thus, phosphorylation of tyr323 dependent on the tyrosine kinase lck and mediated by zap70 serves as an important mechanism for tcr activation of p38 in t cells.
  Evidence (PMID 29440413; Homo sapiens, T-lymphocyte): We have found that T cell p38 MAP kinase (MAPK), which is directly phosphorylated and activated by ZAP-70 downstream of the TCR, in turn phosphorylates Thr-293 in the interdomain B region of ZAP-70. These results identify a tight negative feedback loop in which ZAP-70-activated p38 reciprocally phosphorylates ZAP-70 and destabilizes the signaling complex.

MAPK14 (Mitogen-activated protein kinase 14) up-regulates TP53 by phosphorylation at Ser15 (PSVEPPLsQETFSDL), Ser33 (LPENNVLsPLPSQAM).
  Evidence (PMID 11258706; Homo sapiens, MCF-7 cell): P38 regulates p53, but also in p53-defective tumor cells rewire their checkpoint response and become dependent in the p38/mk2 pathway in mcf-7 cells, p38 kinase activated p53 more effectively than other members of the ras pathway. p53 and p38 kinase exist in the same physical complex, and co-expression of p38 stabilized p53 protein. In vitro, p38 kinase phosphorylated p53 at ser33 and ser46, a newly identified site.
  Evidence (PMID 22975381; Homo sapiens, MCF-7 cell): P38 regulates p53, but also in p53-defective tumor cells rewire their checkpoint response and become dependent in the p38/mk2 pathway in mcf-7 cells, p38 kinase activated p53 more effectively than other members of the ras pathway. p53 and p38 kinase exist in the same physical complex, and co-expression of p38 stabilized p53 protein. In vitro, p38 kinase phosphorylated p53 at ser33 and ser46, a newly identified site.
  Evidence (PMID 17535811; Homo sapiens, MCF-7 cell): P38 regulates p53, but also in p53-defective tumor cells rewire their checkpoint response and become dependent in the p38/mk2 pathway in mcf-7 cells, p38 kinase activated p53 more effectively than other members of the ras pathway. p53 and p38 kinase exist in the same physical complex, and co-expression of p38 stabilized p53 protein. In vitro, p38 kinase phosphorylated p53 at ser33 and ser46, a newly identified site.

MAPK14 stabilizes TP53 by phosphorylation at Ser15 (PSVEPPLsQETFSDL).
  Evidence (PMID 10781582; Homo sapiens, JB6 Cl41 cell): Serine 15 phosphorylation of p53 leads to a stabilization of p53 by reducing its interaction with murine double minute 2, a negative regulatory partner[...]These results strongly suggest that both ERKs and p38 kinase have a direct role in UVB-induced phosphorylation of p53 at serine 15 in vivo.

MAPK14 up-regulates the activity of TP53 by phosphorylation at Ser15 (PSVEPPLsQETFSDL), Ser46 (AMDDLMLsPDDIEQW), Ser392 (FKTEGPDsD), Ser33 (LPENNVLsPLPSQAM).
  Evidence (PMID 10581258; Homo sapiens, MCF-7 cell): P38 regulates p53, but also in p53-defective tumor cells rewire their checkpoint response and become dependent in the p38/mk2 pathway in mcf-7 cells, p38 kinase activated p53 more effectively than other members of the ras pathway. p53 and p38 kinase exist in the same physical complex, and co-expression of p38 stabilized p53 protein. In vitro, p38 kinase phosphorylated p53 at ser33 and ser46, a newly identified site.
  Evidence (PMID 10747897): We demonstrate that anisomycin- and tumor necrosis factor--induced phosphorylation of p53 at Ser-392, which is important for the transcriptional activity of this growth suppressor protein, requires p38 MAP kinase
  Evidence (PMID 17535811; Homo sapiens, MCF-7 cell): P38 regulates p53, but also in p53-defective tumor cells rewire their checkpoint response and become dependent in the p38/mk2 pathway in mcf-7 cells, p38 kinase activated p53 more effectively than other members of the ras pathway. p53 and p38 kinase exist in the same physical complex, and co-expression of p38 stabilized p53 protein. In vitro, p38 kinase phosphorylated p53 at ser33 and ser46, a newly identified site.
  Evidence (PMID 15642743; Homo sapiens, HeLa cell): Recombinant p38 phosphorylated recombinant p53 on serine 46 in vitro. Inhibition of p38 MAPK by pharmacological inhibitors, dominant-negative p38, or small interfering RNA, suppressed p53S46P

MAPK14 down-regulates the activity of ZAP70 by phosphorylation at Thr293 (TLNSDGYtPEPARIT).
  Evidence (PMID 29440413; Homo sapiens, T-lymphocyte): We have found that T cell p38 MAP kinase (MAPK), which is directly phosphorylated and activated by ZAP-70 downstream of the TCR, in turn phosphorylates Thr-293 in the interdomain B region of ZAP-70. These results identify a tight negative feedback loop in which ZAP-70-activated p38 reciprocally phosphorylates ZAP-70 and destabilizes the signaling complex.

MAPK14 up-regulates the activity of USF1 by phosphorylation at Thr153 (EALLGQAtPPGTGQF).
  Evidence (PMID 19389701; Homo sapiens): Following uv irradiation, usf-1 is phosphorylated by the p38 stress-activated kinase on threonine 153 and directly up-regulates expression of the pomc, mc1r, tyr, tyrp-1 and dct genes

MAPK14 acts, with unknown effect, on MEF2A by phosphorylation at Ser453 (PRQEMGRsPVDSLSS), Ser408 (SIKSEPIsPPRDRMT).
  Evidence (PMID 12586839; Homo sapiens, neuron, muscle): Thr-312 and thr-319 are known phosphorylation sites important for the increased transcriptional activation of mef2a by p38 mapk. Ser-453 and ser-479 are phosphorylated in vitro but were not important functionally
  Evidence (PMID 12586839; Homo sapiens, neuron, muscle): A p38 mapk-induced phosphopeptide with no mapk consensus the phosphorylation site is identified as ser-408

MAPK14 up-regulates the activity of RPS6KA5 by phosphorylation at Thr581 (PDNQPLKtPCFTLHY), Ser360 (TEMDPTYsPAALPQS), Ser376 (EKLFQGYsFVAPSIL).
  Evidence (PMID 9687510; Homo sapiens, HeLa cell): Mitogen- and stress-activated protein kinase-1 (msk1) is directly activated by mapk and sapk2/p38,.
  Evidence (PMID 15568999; Homo sapiens): Msk1 (mitogen- and stress-activated protein kinase) is a kinase activated in cells downstream of both the erk1/2 (extracellular-signal-regulated kinase) and p38 mapk (mitogen-activated protein kinase) cascades. In the present study, we show that, in addition to being phosphorylated on thr-581 and ser-360 by erk1/2 or p38, msk1 can autophosphorylate on at least six sites
  Evidence (PMID 15568999): In the present study, we show that, in addition to being phosphorylated on Thr-581 and Ser-360 by ERK1/2 or p38, MSK1 can autophosphorylate on at least six sites: Ser-212, Ser-376, Ser-381, Ser-750, Ser-752 and Ser-758. Of these sites, the N-terminal T-loop residue Ser-212 and the 'hydrophobic motif' Ser-376 are phosphorylated by the C-terminal kinase domain of MSK1, and their phosphorylation is essential for the catalytic activity of the N-terminal kinase domain of MSK1

MAPK14 up-regulates the activity of MAPKAPK2 by phosphorylation at Ser272 (SNHGLAIsPGMKTRI), Thr25 (APPPQPPtPALPHPP), Thr334 (QSTKVPQtPLHTSRV), Thr222 (TSHNSLTtPCYTPYY), Thr317 (PTQRMTItEFMNHPW), Thr206 (PNAILKLtDFGFAKE).
  Evidence (PMID 14499342; Homo sapiens, neutrophil): Mapk-activated protein kinase-2 (mk2) is activated by p38 mapk in human neutrophils.
  Evidence (PMID 8846784; Homo sapiens): Here we show that in vitro rk phosphorylates human gst-mapkap kinase-2 at thr25 in the proline-rich n-terminal region thr222 and ser272 in the catalytic domain and thr334 in the c-terminal domain. Using novel methodology we demonstrate that activation of mapkap kinase-2 requires the phosphorylation
  Evidence (PMID 7592979; in vitro): In Vitro Activation of MAPKAP Kinase 2 by p38/40. the constitutively active mutant T205E,T317E shows no changes in activity after treatment with the p38/40 fraction

MAPK14 up-regulates the activity of MEF2A by phosphorylation at Thr312 (QATQPLAtPVVSVTT).
  Evidence (PMID 9858528; Homo sapiens): We show that mef2a, but not mef2b or mef2d, is a substrate for p38. Threonines 312 and 319 are the key regulatory phosphorylation sites by p38 in mef2a. Phosphorylation at these sites enhances transcriptional activity of mef2a

MAPK14 up-regulates the activity of STAT1 by phosphorylation at Ser727 (TDNLLPMsPEEFDEV).
  Evidence (PMID 17502367; Homo sapiens): All stats are phosphorylated on at least one serine residue in their tad specifically, ser727 in stats 1 and 3 and ser721 in stat4. Stat serine kinases have been identified through the use of inhibitors, dominant-negative alleles, and in vitro kinase assays. They include mapk (p38mapk: stats 1, 3, 4;erk: stat3, 5;jnk: stat3), pkc_ (stat1, stat3), mtor (stat3), nlk (stat3 (42)), and camkii and ikk_ (stat1 (39, 40, 43)).STAT Serine phosphorylation regulates transcriptional activity (see below).

MAPK14 up-regulates the activity of DDIT3 by phosphorylation at Ser82 (STSQSPHsPDSSQSS), Ser79 (EVTSTSQsPHSPDSS).
  Evidence (PMID 8650547; in vitro): CHOP, a member of the C/EBP family of transcription factors, mediates effects of cellular stress on growth and differentiation. It accumulates under conditions of stress and undergoes inducible phosphorylation on two adjacent serine residues (78 and 81). In vitro, CHOP is phosphorylated on these residues by p38 mitogen-activated protein kinase (MAP kinase).
  Evidence (PMID 8650547; Homo sapiens): ...undergoes inducible phosphorylation on two adjacent serine residues (78 and 81). In vitro, chop is phosphorylated on these residues by p38 mitogen-activated protein kinase (map kinase). phosphorylation of chop on these residues enhanced its ability to function as a transcriptional activator.

MAPK14 down-regulates the activity of TAB1 by phosphorylation at Ser423 (QMVNGAHsASTLDEA), Ser438 (TPTLTNQsPTLTLQS), Thr431 (ASTLDEAtPTLTNQS).
  Evidence (PMID 19393267; Homo sapiens): Egfr-mediated phosphorylation of tab1 was completely inhibited by a chemical inhibitor and sirna of p38alpha. The phosphorylation of tab1 was occurred at ser-423 and thr-431, the residues underlying the p38-mediated feedback inhibition of tak1.
  Evidence (PMID 14592977; Homo sapiens, macrophage): Tab1, a subunit of the kinase tak1, was phosphorylated by sapk2a/p38alpha at ser423, thr431 and ser438 in vitro. the results presented here also show that sapk2a/p38? Suppresses the activity of tak1 in cells, because the activation of tak1 by proinflammatory cytokines and lps is enhanced if cells are first pre?incubated With sb 203580 or in cells that do not express sapk2a/p38?.

MAPK14 up-regulates MEF2A by phosphorylation at Thr319 (TPVVSVTtPSLPPQG).
  Evidence (PMID 9858528; Homo sapiens): We show that mef2a, but not mef2b or mef2d, is a substrate for p38. Threonines 312 and 319 are the key regulatory phosphorylation sites by p38 in mef2a. Phosphorylation at these sites enhances transcriptional activity of mef2a

MAPK14 up-regulates MAPT by phosphorylation.
  Evidence (PMID 20626350; Homo sapiens): A large number of cytosolic proteins can be phosphorylated by p38 mapks, including phospholipase a2, the microtubule-associated protein tau, nhe-1, cyclin d1, cdk inhibitors, bcl2 family proteins, growth factor receptors or keratins.

TAOK1 (Serine/threonine-protein kinase TAO1) up-regulates the activity of MAP2K3 by phosphorylation at Ser218 (ISGYLVDsVAKTMDA).
  Evidence (PMID 9786855; Homo sapiens, HEK-293 cell): The activation of and binding to MEK3 by TAO1 implicates TAO1 in the regulation of the p38-containing stress-responsive MAP kinase pathway

MAP3K5 (Mitogen-activated protein kinase kinase kinase 5) up-regulates the activity of MAP3K5 by phosphorylation at Thr813 (GDNVLINtYSGVLKI), Thr842 (CTETFTGtLQYMAPE), Thr838 (GINPCTEtFTGTLQY).
  Evidence (PMID 17937911; Homo sapiens): Reporter gene assays showed that all three identified in vitro autophosphorylation sites (thr813, thr838, thr842) regulate ask1 signalingmutation of thr838 drastically reduced reporter gene activity when compared to unstimulated control levels. Interestingly, mutation of the other two sites also provided a significant reduction in ask1 function (figure 6a), suggesting that autophosphorylation at the residues thr842 and thr813 regulates ask1 signaling.

MAP3K5 up-regulates the activity of MAP2K3 by phosphorylation at Ser218 (ISGYLVDsVAKTMDA).
  Evidence (PMID 19920149; Homo sapiens): Ask1 is a member of a mapkkk family and functions as an upstream kinase engaged in c-jun nh2-terminal kinase (jnk)/p38 signaling via the phosphorylation and activation of mapkks, such as mkk3, -4, -6, and -7
  Evidence (PMID 8974401; Chlorocebus aethiops, COS cell): ASK1 activated SEK1 and MKK3 up to 7.0- and 11.8-fold, respectively

MAP3K5 up-regulates the activity of MAP2K4 by phosphorylation at Thr261 (LVDSIAKtRDAGCRP).
  Evidence (PMID 8974401; Homo sapiens): A map kinase kinase kinase (mapkkk), termed ask1, was identified that activated two different subs of map kinase kinases (mapkk), sek1 (or mkk4) and mkk3/mapkk6 (or mkk6), which in turn activated stress-activated protein kinase (sapk, also known as jnk;c-jun amino-terminal kinase)
  Evidence (PMID 8974401; Homo sapiens, COS-7 cell): A MAP kinase kinase kinase (MAPKKK), termed ASK1, was identified that activated two different subgroups of MAP kinase kinases (MAPKK), SEK1 (or MKK4) and MKK3/MAPKK6 (or MKK6), which in turn activated stress-activated protein kinase (SAPK, also known as JNK; c-Jun amino-terminal kinase) and p38 subgroups of MAP kinases, respectively.

MAP3K5 up-regulates the activity of MAP2K6 by phosphorylation.
  Evidence (PMID 8974401; Homo sapiens, COS-7 cell): A MAP kinase kinase kinase (MAPKKK), termed ASK1, was identified that activated two different subgroups of MAP kinase kinases (MAPKK), SEK1 (or MKK4) and MKK3/MAPKK6 (or MKK6), which in turn activated stress-activated protein kinase (SAPK, also known as JNK; c-Jun amino-terminal kinase) and p38 subgroups of MAP kinases, respectively.

TAOK2 (Serine/threonine-protein kinase TAO2) up-regulates the activity of MAP2K6 by binding.
  Evidence (PMID 10497253; Homo sapiens): Cotransfection experiments suggested that tao2 selectively activates mek3 and mek6 but not meks 1, 4, or 7.

TAOK2 up-regulates the activity of MAP2K3 by binding.
  Evidence (PMID 10497253; in vitro): Cotransfection experiments suggested that tao2 selectively activates mek3 and mek6 but not meks 1, 4, or 7.

TAOK2 up-regulates the activity of MAP2K6 by phosphorylation at Ser207 (ISGYLVDsVAKTIDA).
  Evidence (PMID 11279118; Homo sapiens, HEK-293 cell): Suggesting that tao2 selectively activates mek3 and mek6 of the p38 pathway in intact cells

TAOK2 up-regulates the activity of MAP2K3 by phosphorylation at Ser218 (ISGYLVDsVAKTMDA).
  Evidence (PMID 11279118; Homo sapiens, HEK-293 cell): Suggesting that tao2 selectively activates mek3 and mek6 of the p38 pathway in intact cells

TAOK2 up-regulates the activity of MAP2K4 by binding.
  Evidence (PMID 10660600; Homo sapiens, prostate gland cancer cell): Immunoprecipitated psk phosphorylates myelin basic protein and transfected psk stimulates mkk4 and mkk7 and activates the c-jun n-terminal kinase mitogen-activated protein kinase pathway.

MAP3K4 (Mitogen-activated protein kinase kinase kinase 4) up-regulates the activity of MAP3K4 by phosphorylation at Thr1494 (KLKNNAQtMPGEVNS).
  Evidence (PMID 17242196; Homo sapiens): Gadd45 binding also induced mtk1 dimerization via a dimerization domain containing a coiled-coil motif, which is essential for the trans autophosphorylation of mtk1 at thr-1493 in the kinase activation loop.

MAP3K4 up-regulates the activity of MAPK14 (indirect).
  Evidence (PMID 21152872; Homo sapiens): We found that mekk1/mekk4 as opposed to ask1, are responsible for trail-induced c-jun nh2-terminal kinase (jnk) or p38 activation,

MAP3K4 up-regulates the activity of MAP2K6 by phosphorylation.
  Evidence (PMID 9305639; Homo sapiens, COS-7 cell): These results, therefore, suggest that mtk1 directly phosphorylates and activates mkk3, mkk6 and sek1.
  Evidence (PMID 9841871; Homo sapiens, HEK-293 cell): When truncated mapkkk4 (deltamapkkk4) was overexpressed in hek293 cells, it was constitutively activeco-expressed map kinase kinase (mkk)-1, mkk-4, mkk-3 and mkk-6 were activated in vivo by deltamapkkk4. All of the above mkks purified from escherichia coli were phosphorylated and activated by deltamapkkk4 immunoprecipitates in vitro.

MAP3K4 up-regulates the activity of MAP2K4 by phosphorylation.
  Evidence (PMID 9841871; Homo sapiens, HEK-293 cell): When truncated mapkkk4 (deltamapkkk4) was overexpressed in hek293 cells, it was constitutively activeco-expressed map kinase kinase (mkk)-1, mkk-4, mkk-3 and mkk-6 were activated in vivo by deltamapkkk4. All of the above mkks purified from escherichia coli were phosphorylated and activated by deltamapkkk4 immunoprecipitates in vitro.

MAP3K4 up-regulates the activity of MAP2K3 by phosphorylation.
  Evidence (PMID 9305639; Homo sapiens, COS-7 cell): These results, therefore, suggest that mtk1 directly phosphorylates and activates mkk3, mkk6 and sek1.

RPS6KA5 (Ribosomal protein S6 kinase alpha-5) up-regulates the activity of RPS6KA5 by phosphorylation at Ser381 (GYSFVAPsILFKRNA), Ser212 (DETERAYsFCGTIEY), Ser376 (EKLFQGYsFVAPSIL).
  Evidence (PMID 15568999; Homo sapiens): Msk1 can autophosphorylate on at least six sites: ser-212, ser-376, ser-381, ser-750, ser-752 and ser-758. Of these sites, the n-terminal t-loop residue ser-212 and the 'hydrophobic motif' ser-376 are phosphorylated by the c-terminal kinase domain of msk1, and their phosphorylation is essential for the catalytic activity of the n-terminal kinase domain of msk1 and therefore for the phosphorylation of msk1 substrates in vitro.

RPS6KA5 acts, with unknown effect, on RPS6KA5 by phosphorylation at Ser752 (KMKKTSTsTETRSSS), Ser750 (RRKMKKTsTSTETRS), Ser758 (TSTETRSsSSESSHS).
  Evidence (PMID 15568999; Homo sapiens): Msk1 can autophosphorylate on at least six sites: ser-212, ser-376, ser-381, ser-750, ser-752 and ser-758. ser-750, ser-752 and ser-758 are phosphorylated by the n-terminal kinase domain;however, their function is not known.

RPS6KA5 up-regulates the activity of ATF1 by phosphorylation at Ser63 (GILARRPsYRKILKD).
  Evidence (PMID 11909979; Mus musculus, fibroblast): Using embryonic fibroblasts derived from these mice we were able to demonstrate an important role for these enzymes in the activation of CREB and the closely related transcription factor ATF1.   Our results clearly demonstrate that MSK1 and MSK2 are the major, if not the only, protein kinases that mediate the phosphorylation of CREB at Ser133 and of ATF1 at Ser63 in fibroblasts
  Evidence (PMID 12414794; Homo sapiens): We find that activation of the c-jun promoter through the atf1 site requires phosphorylation of atf1 at serine 63. atf1 can be phosphorylated by mitogen- and stress-activated protein kinase 1 (msk1), which is activated by egf and erk1/2.

RPS6KA5 up-regulates CREB1 by phosphorylation at Ser119 (EILSRRPsYRKILND).
  Evidence (PMID 9687510; Homo sapiens, HeLa cell): Msk1 is localized in the nucleus of unstimulated or stimulated cells, and phosphorylates creb at ser133_ .MSK1 Is activated in vitro by mapk2/erk2 or sapk2/p38. Endogenous msk1 is activated in 293 cells by either growth factor/phorbol ester stimulation, or by exposure to uv radiation, and oxidative and chemical stres msk was the kinase responsible for phosphorylation of the transcription factor creb in response to tcr stimulation. Pka, ca2+-calmodulin-dependent kinase iv (camkiv), msk, p70s6k and rsk phosphorylate creb.

STAT1 (Signal transducer and activator of transcription 1-alpha/beta) up-regulates the activity of STAT1 by binding.
  Evidence (PMID 19041276; Homo sapiens): Each STAT1 monomer becomes tyrosine phosphorylated at tyrosine 701 by the JAKs, dissociates from the receptor to form a STAT1-STAT1 homodimer which translocates to the nucleus

MAP2K4 (Dual specificity mitogen-activated protein kinase kinase 4) up-regulates the activity of MAPK14 by phosphorylation at Thr180 (RHTDDEMtGYVATRW).
  Evidence (PMID 7839144; Homo sapiens): Two human MAP kinase kinases (MKK3 and MKK4) were cloned that phosphorylate and activate p38 MAP kinase.
  Evidence (PMID 7535770; Homo sapiens): Recently, two MAP kinase kinases (MKK3 and MKK4) that activate p38 MAP kinase have been identified. The mechanism of p38 activation is mediated by dual phosphorylation on Thr-180 and Tyr-182

MAP2K4 up-regulates the activity of MAP2K4 by phosphorylation at Thr261 (LVDSIAKtRDAGCRP), Ser257 (ISGQLVDsIAKTRDA).
  Evidence (PMID 9162092; in vitro): Ser221 and, to a lesser extent, Thr225 in MKK4 as necessary sites for basal and MEKK-induced autophosphorylation and activation of MKK4.

MAP2K3 (Dual specificity mitogen-activated protein kinase kinase 3) up-regulates the activity of MAPK14 by phosphorylation at Tyr182 (TDDEMTGyVATRWYR), Thr180 (RHTDDEMtGYVATRW).
  Evidence (PMID 8622669; Homo sapiens): Mkk3 is a protein kinase that phosphorylates and activates p38 map kinase but does not phosphorylate the related jnk or erk map kinases.
  Evidence (PMID 7839144; Chlorocebus aethiops): Two human MAP kinase kinases (MKK3 and MKK4) were cloned that phosphorylate and activate p38 MAP kinase.
  Evidence (PMID 8622669; Homo sapiens): Mkk3 is a protein kinase that phosphorylates and activates p38 map kinase but does not phosphorylate the related jnk or erk map kinases. MKK3 is therefore a specific activator of p38 MAP kinase that is independent of the JNK and ERK signaling pathways.
  Evidence (PMID 7535770; Homo sapiens, neutrophil, macrophage, monocyte): Recently, two map kinase kinases (mkk3 and mkk4) that activate p38 map kinase have been identified. the mechanism of p38 activation is mediated by dual phosphorylation on thr-180 and tyr-182.

MAPKAPK2 (MAP kinase-activated protein kinase 2) up-regulates the activity of CREB1 by phosphorylation at Ser119 (EILSRRPsYRKILND).
  Evidence (PMID 20626350; Homo sapiens): Neverthless, some transcription factors, such as e47, er81, srf and creb are also phosphorylated by mk2.
  Evidence (PMID 8887554; Homo sapiens): We show that mapkap kinase-2 phosphorylates creb at ser133 in vitro.

MAPKAPK2 up-regulates CREB1 by phosphorylation at Ser119 (EILSRRPsYRKILND).
  Evidence (PMID 17389598; Homo sapiens): Neverthless, some transcription factors, such as e47, er81, srf and creb are also phosphorylated by mk2.

MAP2K6 (Dual specificity mitogen-activated protein kinase kinase 6) up-regulates the activity of MAPK14 by phosphorylation at Tyr182 (TDDEMTGyVATRWYR), Thr180 (RHTDDEMtGYVATRW).
  Evidence (PMID 8974401; Homo sapiens, COS-7 cell): A MAP kinase kinase kinase (MAPKKK), termed ASK1, was identified that activated two different subgroups of MAP kinase kinases (MAPKK), SEK1 (or MKK4) and MKK3/MAPKK6 (or MKK6), which in turn activated stress-activated protein kinase (SAPK, also known as JNK; c-Jun amino-terminal kinase) and p38 subgroups of MAP kinases, respectively.
  Evidence (PMID 8622669; Chlorocebus aethiops): These data indicate that mkk6 phosphorylates p38 map kinase on thr-180 and tyr-182, the sites of phosphorylation that activate p38 map kinase
  Evidence (PMID 10480932; Homo sapiens): We have found that p38 mitogen-activated protein kinase, and its direct activator MKK6 are rapidly activated in response to TGF-beta.
  Evidence (PMID 20551513; Homo sapiens): Expression of a constitutively active mutant of MKK6 (MKK6-glu) (39), but not a kinase-inactive mutant of MKK6 (MKK6-K82A) (39), strongly promoted human MSC differentiation to osteoblasts as shown by increased ALP activity and extracellular matrix mineralization (Figure 4E). Furthermore, MKK6-glu–expressing osteoblasts were treated with inhibitors of p38, JNK, and MEK (Figure 4F). Only treatment with the p38 inhibitor SB203580 blocked the effects of MKK6-glu.

MAP2K6 up-regulates the activity of MAP2K6 by phosphorylation.
  Evidence (PMID 10347227; Homo sapiens, HEK-293 cell): However, the autocatalytic activities of both mkk6 and mkk7 were enhanced by their coexpression with either mekk3 or mekk2.

TAB1 (TGF-beta-activated kinase 1 and MAP3K7-binding protein 1) up-regulates the activity of MAPK14 by binding.
  Evidence (PMID 16407200; Rattus norvegicus, cardiomyocyte cell line): In contrast to MKK3-induced p38 kinase downstream effects, TAB-1-induced p38 kinase activation does not induce expression of pro-inflammatory genes, cardiac marker gene expression, or changes in cellular morphology. Rather, TAB-1 binds to p38 and prevents p38 nuclear localization.
  Evidence (PMID 11847341; Homo sapiens): Here, we report an unexpected activation mechanism for p38alpha MAPK that does not involve the prototypic kinase cascade. Rather it depends on interaction of p38alpha with TAB1 [transforming growth factor-beta-activated protein kinase 1 (TAK1)-binding protein 1] leading to autophosphorylation and activation of p38alpha.

TAB1 up-regulates the activity of MAP3K7 by binding.
  Evidence (PMID 17299140; Homo sapiens): The yeast two-hybrid system has now revealed two human proteins, termed tab1 and tab2 (for tak1 binding protein), that interact with tak1. Overproduction of tab1 enhanced activity of the plasminogen activator inhibitor 1 gene promoter, which is regulated by tgf-beta, and increased the kinase activity of tak1. Tab1 activates the kinase activity of tak1 by directly binding to its catalytic domain. Tab1 overexpression increase the kinase activity of tak1 in mammalian cells.
  Evidence (PMID 8638164; Homo sapiens): The yeast two-hybrid system has now revealed two human proteins, termed tab1 and tab2 (for tak1 binding protein), that interact with tak1. Overproduction of tab1 enhanced activity of the plasminogen activator inhibitor 1 gene promoter, which is regulated by tgf-beta, and increased the kinase activity of tak1. Tab1 activates the kinase activity of tak1 by directly binding to its catalytic domain. Tab1 overexpression increase the kinase activity of tak1 in mammalian cells.

TRAF6 (TNF receptor-associated factor 6) up-regulates the activity of TP53 by ubiquitination at Lys24 (ETFSDLWkLLPENNV).
  Evidence (PMID 27818144; Homo sapiens): Here, we show that TRAF6 E3 ligase is a crucial factor to restrict mitochondrial translocation of p53 and spontaneous apoptosis by promoting K63-linked ubiquitination of p53 at K24 in cytosol, and such ubiquitination limits the interaction between p53 and MCL-1/BAK. We mutated every conserved lysine (K) residue on p53 and found that TRAF6 preferentially ubiquitinates p53 at K24 in the in vivo ubiquitination assay (XREF_FIG, XREF_SUPPLEMENTARY, XREF_SUPPLEMENTARY and XREF_SUPPLEMENTARY).

TRAF6 up-regulates the activity of TRAF6 by ubiquitination.
  Evidence (PMID 18758450; Homo sapiens): Here we report that the ubiquitin ligase (e3) traf6 interacts with a consensus motif present in tbetari. The tbetari-traf6 interaction is required for tgf-beta-induced autoubiquitylation of traf6 and subsequent activation of the tak1-p38/jnk pathway, which leads to apoptosis.
  Evidence (PMID 17135271; Homo sapiens, HEK-293 cell): These data establish a signaling cascade in which regulated site-specific Lys-63-linked TRAF6 auto-ubiquitination is the critical upstream mediator of IKK.

TRAF6 up-regulates the activity of TAB1 by binding.
  Evidence (PMID 25290089; Homo sapiens): The irak1/traf6 complex can also activate jnk and p38 signalling through assembly of a catalytically active tab2-tab3-tak1 complex.

TRAF6 up-regulates the activity of MAP3K7 by ubiquitination at Lys34 (NFEEIDYkEIEVEEV).
  Evidence (PMID 18758450; Homo sapiens): Intriguingly, TGF-beta-induced TRAF6-mediated Lys 63-linked polyubiquitylation of TAK1 Lys 34 correlates with TAK1 activation. Our data show that TGF-beta specifically activates TAK1 through interaction of TbetaRI with TRAF6, whereas activation of Smad2 is not dependent on TRAF6.

MAP3K7 (Mitogen-activated protein kinase kinase kinase 7) up-regulates the activity of MAP3K4 (indirect).
  Evidence (PMID 9890973; Homo sapiens): These results indicate that hgk, a novel activator of the jnk pathway, may function through tak1, and that the hgk --> tak1 --> mkk4, mkk7 --> jnk kinase cascade may mediate the TNF-alphalpha signaling pathway.

MAP3K7 up-regulates the activity of TAB1 by phosphorylation at Ser457 (TQSSSSSsDGGLFRS), Ser453 (TNTHTQSsSSSSDGG), Ser456 (HTQSSSSsSDGGLFR), Ser452 (STNTHTQsSSSSSDG).
  Evidence (PMID 22216226; Homo sapiens, HEK-293 cell): We identified amino acids (aa) 452/453 and 456/457 of TAB1 as novel sites phosphorylated by TAK1 as well as by p38 MAPK in intact cells as well as in vitro.

MAP3K7 up-regulates the activity of MAP2K4 by phosphorylation.
  Evidence (PMID 9278437; Homo sapiens): Mitogen-activated protein kinase kinase 4 (mkk4)/stress-activated protein kinase/extracellular signal-regulated kinase (sek1), a dual-specificity kinase that phosphorylates and activates jnk, synergized with tak1 in activating jnk.Taken together, these results identify TAK1 as a regulator in the HPK1 --> TAK1 --> MKK4/SEK1 --> JNK kinase cascade and indicate the involvement of JNK in the TGF-beta signaling pathway.

MAP3K7 up-regulates the activity of MAP2K3 by phosphorylation.
  Evidence (PMID 21902831; Homo sapiens, myoblast): TAK1 can phosphorylate and activate MAP kinase kinase 3/6 (MKK3/6), and numerous studies have demonstrated a requirement for MKK3/6 activity in the initiation of myoblast differentiation, again in a p38-dependent manner.
  Evidence (PMID 17299140; Mus musculus): Taken together, our data indicate that TAK1 and TAB1 play a pivotal role as upstream signal transducers activating the MKK3-p38 MAPK signaling cascade that leads to the induction of type I collagen expression by TGF-beta(1). In addition, our findings also suggest that TAK1 has a novel function in regulation of the steady-state protein levels of MKK3 and p38 MAPK.

MAP3K7 up-regulates the activity of MAP2K6 by phosphorylation.
  Evidence (PMID 11460167; Homo sapiens): The activity of tak1 to phosphorylate mkk6, which activates the jnk-p38 kinase pathway, is directly regulated by k63-linked polyubiquitination
  Evidence (PMID 21902831; Homo sapiens): Tak1 can phosphorylate and activate map kinase kinase 3/6 (mkk3/6), and numerous studies have demonstrated a requirement for mkk3/6 activity in the initiation of myoblast differentiation, again in a p38-dependent manner.

MAP3K7 up-regulates the activity of MAP3K7 by phosphorylation at Ser192 (HMTNNKGsAAWMAPE), Thr178 (LKICDFGtACDIQTH), Thr184 (GTACDIQtHMTNNKG), Thr187 (CDIQTHMtNNKGSAA).
  Evidence (PMID 10702308; Homo sapiens): A mutant of TAK1 that lacks kinase activity is not phosphorylated either following IL-1 treatment or when coexpressed with TAB1, indicating that TAK1 phosphorylation is due to autophosphorylation. Furthermore, mutation to alanine of a conserved serine residue (Ser-192) in the activation loop between kinase domains VII and VIII abolishes both phosphorylation and activation of TAK1. These results suggest that IL-1 and ectopic expression of TAB1 both activate TAK1 via autophosphorylation of Ser-192.
  Evidence (PMID 20538596; in vitro): Analyses of phosphorylation site mutants of the activation segment indicate that autophosphorylation of Ser-192 precedes TAB1 phosphorylation and is followed by sequential phosphorylation of Thr-178, Thr-187, and finally Thr-184. Finally, we present a model for the chronological order of events governing TAB1-induced TAK1 autoactivation.

Genes: ATF1, CREB1, DDIT3, LCK, MAP2K3, MAP2K4, MAP2K6, MAP3K4, MAP3K5, MAP3K7, MAPK14, MAPKAPK2, MAPT, MEF2A, PPM1A, PPM1D, PTCRA, RPS6KA5, STAT1, TAB1, TAOK1, TAOK2, TGFB1, TGFBR1, TP53, TRAF6, USF1, ZAP70